Ortholog: ankyrin repeat domain-containing protein 6
KEGG ortholog K21435
Symbol: ANKRD6

Pathways:
  Wnt signaling pathway (map04310)
  Cadherin signaling (map04519)

Functional classification:
  KEGG Orthology (KO) > Brite Hierarchies > Protein families: genetic information processing > Chromosome and associated proteins
  Chromosome and associated proteins > Eukaryotic type > Centrosome formation proteins > Kinases and associated factors > Kinase associated protein

Genes in model organisms:
  Homo sapiens (human): ANKRD6
  Mus musculus (house mouse): Ankrd6
  Drosophila melanogaster (fruit fly): dgo
  Rattus norvegicus (rat): Ankrd6
  Danio rerio (zebrafish): ankrd6a, ankrd6b

References:
  Schwarz-Romond T et al. The ankyrin repeat protein Diversin recruits Casein kinase Iepsilon to the beta-catenin degradation complex and acts in both canonical Wnt and Wnt/JNK signaling. Genes Dev 16:2073-84 (2002) doi:10.1101/gad.230402
